Cytokine receptors
Signalling relations curated in SPIKE. Organism: Homo sapiens.

- Family with members: IL2RA, IL2RB, IL2RG, IL3RA, IL4R, IL5RA, IL6R, IL6ST, IL7R, IL9R, IL10RA, IL10RB, IL11RA, IL12RB1, IL12RB2, IL13RA1, IL13RA2, IL15RA, IL21R, IL20RA, IL22RA1, IL22RA2, IL23R, IFNGR1, IFNGR2, EPOR, CSF3R